Compound: 3,7-Dimethyluric acid
KEGG compound C16360

Properties
Formula: C7H8N4O3
Exact mass: 196.0596
Mol weight: 196.16

Reactions
Theobromine + H2O + Oxygen <=> 3,7-Dimethyluric acid + Hydrogen peroxide (R07978, EC 1.17.3.2)

Pathways
Caffeine metabolism (map00232)

Classification
Phytochemical compounds > Alkaloids > Others > Purine alkaloids

Cross-references
CAS: 13087-49-5
PubChem: 47205668
ChEBI: 68531
NIKKAJI: J367.208E
